MIBiG BGC0001014: micacocidin

Organism: Ralstonia solanacearum GMI1000 (NCBI taxon 267608)
Biosynthetic class: NRPS, Type I (release by hydrolysis); PKS, Type I
Locus: AL646052.1, positions 1941939-1980062. Evidence linking the locus to the compound: Knock-out studies; Enzymatic assays; Heterologous expression
Annotation: completeness complete, quality questionable.

Compounds
micacocidin: C27H39N3O4S3, 565.2103 Da; SMILES OC1=C(C2=N[C@]([C@@]3([H])SC[C@]([C@@H](O)C(C)(C)C4=N[C@](C(O)=O)(C)CS4)([H])N3C)([H])CS2)C(CCCCC)=CC=C1; bioactivity: antibacterial, siderophore; database ids npatlas:NPA01634

Genes, in cluster order
micA (RSc1804, CAD15506.1; 832 aa, - strand): protein with thioesterase and phosphopantetheinyl transferase domains. role: activation / processing (shown by activity assay); domain order Thioesterase - ACPS
micB (RSc1805, CAD15507.1; 387 aa, - strand): thiazolinyl imide reductase. role: tailoring (shown by activity assay)
micC (RSc1806, CAD15508.1; 4268 aa, - strand): polyketide synthase/non-ribosomal peptide synthetase. role: scaffold biosynthesis (shown by knock-out); domain order CAL_domain - PKS_PP - PKS_KS(Hybrid-KS) - PKS_AT - PKS_KR - PKS_PP - Heterocyclization - AMP-binding - cMT - PCP - Heterocyclization - PKS_PP
micD (RSc1807, CAD15509.1; 691 aa, + strand): TonB-dependent receptor. role: transport
micE (RSc1808, CAD15510.1; 618 aa, + strand): ATP-binding transmembrane ABC transporter protein. role: transport
micF (RSc1809, CAD15511.1; 581 aa, + strand): ATP-binding transmembrane ABC transporter protein. role: transport
micG (RSc1810, CAD15512.1; 2380 aa, - strand): polyketide synthase. role: scaffold biosynthesis (shown by knock-out); domain order PKS_KS(Hybrid-KS) - cMT - PKS_KR - ACP - ACP - Heterocyclization
micH (RSc1811, CAD15513.1; 2006 aa, + strand): non-ribosomal peptide synthetase. role: scaffold biosynthesis (shown by knock-out); domain order Heterocyclization - AMP-binding - cMT - PCP - Thioesterase
micI (RSc1812, CAD15514.1; 138 aa, + strand): conserved hypothetical protein
micJ (RSc1813, CAD15515.1; 303 aa, - strand): AraC-like regulator. role: regulation

Assembly line
Module 1 on micC (PKS modular): ketosynthase - acyltransferase - ketoreductase - ACP. iterative
Module 2 on micC (NRPS type1): condensation (Heterocyclization) - adenylation selecting cysteine [Structure-based inference] - methyltransferase
Module 4 on micG (PKS trans at): ketosynthase - ketoreductase - methyltransferase - ACP
Module 5 on micH (NRPS type1): condensation (Heterocyclization) - adenylation selecting cysteine [Structure-based inference] - methyltransferase

References: PMID 21724891, PMID 23790487, PMID 24202877